# Helveticoside
KEGG compound C08869
Also called: Strophanthidin 3-O-beta-D-digitoxoside

## Properties
- Formula: C29H42O9
- Exact mass: 534.2829
- Mol weight: 534.64

## Classification
- Lipids > ST  Sterol lipids > ST01 Sterols > ST0112 Cardanolides and derivatives
- Phytochemical compounds > Terpenoids > Steroids > Cardanolide
- Glycosides > O-glycosides > Cardiac glycosides

## Cross-references
- CAS: 630-64-8
- PubChem: 11062
- KNApSAcK: C00003625
- NIKKAJI: J15.794E
